Curated chemical-gene interactions, Comparative Toxicogenomics Database
Organism: Danio rerio

Effects on cell and tissue processes:
- [[chromic chloride results in increased abundance of Chromium] which affects bile acid metabolic process] which results in increased abundance of the compound, in Embryo, Nonmammalian (PMID 36727205)
- [[Potassium Dichromate results in increased abundance of Chromium] which affects bile acid metabolic process] which results in increased abundance of the compound, in Embryo, Nonmammalian (PMID 36727205)
- [epoxiconazole affects taurine metabolic process] which affects the abundance of the compound, in Tissues (PMID 28601015)

Compound: Taurine (MeSH D013654)
